CERS3 (LAG1 homolog, ceramide synthase 3)
Signalling relations curated in SPIKE. Organism: Homo sapiens.

Member of: Rhodopsin-beta (family)